Reaction: 2-Keto-3-deoxy-D-arabonate <-> Pyruvate + Glycolaldehyde (SABIO-RK)

Trichoderma reesei: L-threo-3-deoxy-hexylosonate aldolase (EC 4.1.2.54), lga1 (A6Y9S5). Source: The missing link in the fungal D-galacturonate pathway: identification of the L-threo-3-deoxy-hexulosonate aldolase (PMID 17609199).
  - 2-Keto-3-deoxy-D-arabonate => Glycolaldehyde + Pyruvate; rate law Michaelis-Menten; recombinant; pH 7, 30 °C; concentration(unknown compound) 0.0011 mg/ml, Km(2-Keto-3-deoxy-D-arabonate) 0.0038 M, kcat 6.4 s^-1, concentration(2-Keto-3-deoxy-D-arabonate) 2e-05 to 0.04 M, Vmax 0.0002083 mol s^-1 g^-1
  - Glycolaldehyde + Pyruvate => 2-Keto-3-deoxy-D-arabonate; rate law Michaelis-Menten; recombinant; pH 7, 22 °C; Vmax 1.5e-05 mol s^-1 g^-1, Km(Glycolaldehyde) 0.0065 M, concentration(unknown compound) 0.0011 mg/ml